# (Gal)1 (GalNAc)1 (GlcNAc)1 (LFuc)1
KEGG glycan G06972

[Properties]
- Mass: 732.7
- Composition: (Gal)1 (GalNAc)1 (GlcNAc)1 (LFuc)1

[Cross-references]
- CCSD
- GlyTouCan: G26453HS
- JCGGDB: JCGG-STR007485
